EC 2.6.1.84: arginine--pyruvate transaminase

Other names: arginine:pyruvate transaminase
Class: Transferases (EC 2.-.-.-) > Transferring nitrogenous groups (EC 2.6.-.-) > Transaminases (EC 2.6.1.-)
Reaction catalysed:
- L-arginine + pyruvate = 5-guanidino-2-oxopentanoate + L-alanine
Rhea reactions: L-arginine + pyruvate = 5-guanidino-2-oxopentanoate + L-alanine (RHEA:13833)
Comments:
- While L-arginine is the best substrate, the enzyme exhibits broad substrate specificity, with L-lysine, L-methionine, L-leucine, L-ornithine and L-glutamine also able to act as substrates, but more slowly.
- Pyruvate cannot be replaced by 2-oxoglutarate as amino-group acceptor.
- This is the first catalytic enzyme of the arginine transaminase pathway for L-arginine utilization in Pseudomonas aeruginosa.
- This pathway is only used when the major route of arginine catabolism, i.e. the arginine succinyltransferase pathway, is blocked.
Cofactors recorded on its proteins: pyridoxal 5'-phosphate (1)
Pathways recorded on its proteins:
- Amino-acid degradation; L-arginine degradation (1)

Swiss-Prot proteins (1 in 1 organisms):
- Pseudomonas aeruginosa (strain ATCC 15692 / DSM 22644 / CIP 104116 / JCM 14847 / LMG 12228 / 1C / PRS 101 / PAO1): aruH (Q9HUI9)
